Equation: 10-deacetyl-2-debenzoylbaccatin III + benzoyl-CoA = 10-deacetylbaccatin III + CoA
Left side:
- 10-deacetyl-2-debenzoylbaccatin III: CHEBI:32897; formula C22H32O9, charge 0; SMILES CC(=O)O[C@@]12CO[C@@H]1C[C@H](O)[C@@]1(C)C(=O)[C@H](O)C3=C(C)[C@@H](O)C[C@@](O)([C@@H](O)[C@H]21)C3(C)C
- benzoyl-CoA [benzoyl-CoA(4−)]: CHEBI:57369; formula C28H36N7O17P3S, charge -4; SMILES CC(C)(COP(=O)([O-])OP(=O)([O-])OC[C@H]1O[C@@H](n2cnc3c(N)ncnc32)[C@H](O)[C@@H]1OP(=O)([O-])[O-])[C@@H](O)C(=O)NCCC(=O)NCCSC(=O)c1ccccc1
Right side:
- 10-deacetylbaccatin III: CHEBI:18193; formula C29H36O10, charge 0; SMILES CC(=O)O[C@@]12CO[C@@H]1C[C@H](O)[C@@]1(C)C(=O)[C@H](O)C3=C(C)[C@@H](O)C[C@@](O)([C@@H](OC(=O)c4ccccc4)[C@H]21)C3(C)C
- CoA [coenzyme A(4−)]: CHEBI:57287; formula C21H32N7O16P3S, charge -4; SMILES CC(C)(COP(=O)([O-])OP(=O)([O-])OC[C@H]1O[C@@H](n2cnc3c(N)ncnc32)[C@H](O)[C@@H]1OP(=O)([O-])[O-])[C@@H](O)C(=O)NCCC(=O)NCCS
Reaction SMILES (left to right): [H][C@]12[C@H](O)[C@]3(O)C[C@H](O)C(C)=C([C@@H](O)C(=O)[C@]1(C)[C@@H](O)C[C@H]1OC[C@]12OC(C)=O)C3(C)C.CC(C)(COP(=O)([O-])OP(=O)([O-])OC[C@H]1O[C@@H](N2C=NC3=C2N=CN=C3N)[C@H](O)[C@@H]1OP(=O)([O-])[O-])[C@@H](O)C(=O)NCCC(=O)NCCSC(=O)C1=CC=CC=C1>>[H][C@]12[C@H](OC(=O)C3=CC=CC=C3)[C@]3(O)C[C@H](O)C(C)=C([C@@H](O)C(=O)[C@]1(C)[C@@H](O)C[C@H]1OC[C@]12OC(C)=O)C3(C)C.CC(C)(COP(=O)([O-])OP(=O)([O-])OC[C@H]1O[C@@H](N2C=NC3=C2N=CN=C3N)[C@H](O)[C@@H]1OP(=O)([O-])[O-])[C@@H](O)C(=O)NCCC(=O)NCCS
Status: approved, chemically balanced.

Enzymes curated in Swiss-Prot (2 proteins, 2 organisms):
- Taxus chinensis (Chinese yew) (Taxus wallichiana var. chinensis): TBT (A0AA38GTP3; physiological direction left-to-right; experimental; PMID:37897038, PMID:38271490)
- Taxus cuspidata (Japanese yew): TBT (Q9FPW3; physiological direction left-to-right; experimental; PMID:11095755)

Literature: PMID:11095755

Enzyme classification: EC 2.3.1.166, 2alpha-hydroxytaxane 2-O-benzoyltransferase
Gene Ontology function: GO:0050642 2-alpha-hydroxytaxane 2-O-benzoyltransferase activity
Cross-references: MetaCyc 2.3.1.166-RXN; KEGG R06310
Rhea entry RHEA:18741.
